L-valine biosynthesis in Solidesulfovibrio magneticus (strain ATCC 700980 / DSM 13731 / RS-1) (Desulfovibrio magneticus)

Class: Amino-acid biosynthesis

Sub-pathway: L-valine from pyruvate
Step 2 of 4: Ketol-acid reductoisomerase (NADP(+)), gene ilvC (DMR_21850), UniProt C4XSF4, EC 1.1.1.86
  (2R)-2,3-dihydroxy-3-methylbutanoate + NADP(+) = (2S)-2-acetolactate + NADPH + H(+) [RHEA:22068]
  (2R,3R)-2,3-dihydroxy-3-methylpentanoate + NADP(+) = (S)-2-ethyl-2-hydroxy-3-oxobutanoate + NADPH + H(+) [RHEA:13493]
  Cofactors: Mg(2+)
  Function: Involved in the biosynthesis of branched-chain amino acids (BCAA). Catalyzes an alkyl-migration followed by a ketol-acid reduction of (S)-2-acetolactate (S2AL) to yield (R)-2,3-dihydroxy-isovalerate. In the isomerase reaction, S2AL is rearranged via a Mg-dependent methyl migration to produce 3-hydroxy-3-methyl-2-ketobutyrate (HMKB). In the reductase reaction, this 2-ketoacid undergoes a metal-dependent reduction by NADPH to yield (R)-2,3-dihydroxy-isovalerate.
  Evidence for the pathway: by sequence model
Step 3 of 4: Dihydroxy-acid dehydratase, gene ilvD (DMR_00250), UniProt C4XT34, EC 4.2.1.9
  (2R)-2,3-dihydroxy-3-methylbutanoate => 3-methyl-2-oxobutanoate + H2O [RHEA:24809]
  (2R,3R)-2,3-dihydroxy-3-methylpentanoate => (S)-3-methyl-2-oxopentanoate + H2O [RHEA:27694]
  Cofactors: [2Fe-2S] cluster, Mg(2+)
  Function: Functions in the biosynthesis of branched-chain amino acids. Catalyzes the dehydration of (2R,3R)-2,3-dihydroxy-3-methylpentanoate (2,3-dihydroxy-3-methylvalerate) into 2-oxo-3-methylpentanoate (2-oxo-3-methylvalerate) and of (2R)-2,3-dihydroxy-3-methylbutanoate (2,3-dihydroxyisovalerate) into 2-oxo-3-methylbutanoate (2-oxoisovalerate), the penultimate precursor to L-isoleucine and L-valine, respectively.
  Evidence for the pathway: by sequence model
